Reaction catalysed:
- sn-glycerol 3-phosphate + UDP-alpha-D-galactose = 1-O-alpha-D-galactosyl-sn-glycerol 3-phosphate + UDP + H(+)
Rhea reactions: sn-glycerol 3-phosphate + UDP-alpha-D-galactose = 1-O-alpha-D-galactosyl-sn-glycerol 3-phosphate + UDP + H(+) (RHEA:20341)

This is EC 2.4.1.96, sn-glycerol-3-phosphate 1-galactosyltransferase.
Other names: isofloridoside-phosphate synthase
Class: Transferases (EC 2.-.-.-) > Glycosyltransferases (EC 2.4.-.-) > Hexosyltransferases (EC 2.4.1.-)
Comments:
- The product is hydrolyzed by a phosphatase to isofloridoside, which is involved in osmoregulation (cf. EC 2.4.1.137).
